Adenosylcobalamin biosynthesis in Brucella melitensis biotype 2 (strain ATCC 23457)

Class: Cofactor biosynthesis

Member: Cobyric acid synthase, gene cobQ (BMEA_A1359), UniProt C0RJS3
  Function: Catalyzes amidations at positions B, D, E, and G on adenosylcobyrinic A,C-diamide. NH(2) groups are provided by glutamine, and one molecule of ATP is hydrogenolyzed for each amidation.
  Evidence for the pathway: by sequence model

Sub-pathway: cob(II)yrinate a,c-diamide from sirohydrochlorin (anaerobic route)
Step 6 of 10: Cobalt-precorrin-5B C(1)-methyltransferase, gene cbiD (BMEA_A1345), UniProt C0RJR0, EC 2.1.1.195
  Co-precorrin-5B + S-adenosyl-L-methionine = Co-precorrin-6A + S-adenosyl-L-homocysteine [RHEA:26285]
  Function: Catalyzes the methylation of C-1 in cobalt-precorrin-5B to form cobalt-precorrin-6A.
  Evidence for the pathway: by sequence model

Sub-pathway: adenosylcobalamin from cob(II)yrinate a,c-diamide
Step 7 of 7: Adenosylcobinamide-GDP ribazoletransferase, gene cobS (BMEA_A0904), UniProt C0RIJ9, EC 2.7.8.26
  alpha-ribazole + adenosylcob(III)inamide-GDP = adenosylcob(III)alamin + GMP + H(+) [RHEA:16049]
  alpha-ribazole 5'-phosphate + adenosylcob(III)inamide-GDP = adenosylcob(III)alamin 5'-phosphate + GMP + H(+) [RHEA:23560]
  Cofactors: Mg(2+)
  Location: Cell inner membrane; Multi-pass membrane protein
  Evidence for the pathway: by sequence model
